Possible Homo sapiens genes, matched automatically to the figure's text: OXTR, IL1B, IL18, AKT1, AKT2, AKT3, PIK3CA, PIK3CB, PIK3CD, PIK3CG, PIK3R3, PIK3R4, PIK3R5, PIK3R6, PIK3R1, PIK3R2, ACSL1, ATP8A2, IFNAR1, IFNAR2

Caption: Schematic map of ACSL1 regulating ALV-J replication. ACSL1 positively regulates type IFN-I production, induces apoptosis via the PI3K/Akt signaling pathway, and promotes inflammation, which in turn inhibits ALV-J replication. IFNAR, interferon receptors; ISGs, interferon stimulate genes.
Paper: ACSL1 Inhibits ALV-J Replication by IFN-Ⅰ Signaling and PI3K/Akt Pathway. Qihong Zhang, et al. Front Immunol. 2021;12:774323. PMC8585972, F7
Pathway figure: ACSL1 Inhibits ALV-J Replication by IFN-Ⅰ Signaling and PI3K/Akt Pathway
